Type: synthetic organic, approved drug

Targets:
1. RyR1 [RYR1] (channel blocker, non-selective; human)
2. RyR2 [RYR2] (channel blocker, non-selective; human)

Ligand: procaine